OptFlux repository model AraGEM: Sulfur metabolism
Organism: Arabidopsis thaliana
8 reactions and 7 genes.

1. serine O-acetyltransferase, putative (R00586_c), EC 2.3.1.30
   L-Serine_c + Acetyl-CoA => O-Acetyl-L-serine + CoA_c  (cytosol)
   Genes: SERAT2;1 or SERAT1;1

2. pyridoxal-5'-phosphate-dependent enzyme, beta family protein (R00897_c), EC 2.5.1.65
   O-Acetyl-L-serine + Hydrogen sulfide_c => L-Cysteine + Acetate_c  (cytosol)

3. 3(2),5-bisphosphate nucleotidase (R00508_c), EC 3.1.3.57
   3'-Phosphoadenylyl sulfate + H2O_c => Adenylyl sulfate + Orthophosphate_c  (cytosol)
   Genes: SAL1

4. Adenylyl sulfate kinase 1 (AKN1) (R00509_c), EC 2.7.1.25
   ATP_c + Adenylyl sulfate <=> ADP_c + 3'-Phosphoadenylyl sulfate  (cytosol)
   Genes: APK4

5. phosphoadenosine phosphosulfate reductase (R02021_c), EC 1.8.4.8
   Thioredoxin + 3'-Phosphoadenylyl sulfate => Oxidized thioredoxin + Sulfite + Adenosine 3',5'-bisphosphate  (cytosol)

6. sulfite oxidase (R00533_c), EC 1.8.3.1
   Sulfite + Oxygen_c + H2O_c => Sulfate_c + H2O2  (cytosol)

7. sulfate adenylyltransferase 3 / ATP-sulfurylase 3 (APS3) (R00529_c), EC 2.7.7.4
   ATP_c + Sulfate_c => Pyrophosphate_c + Adenylyl sulfate  (cytosol)
   Genes: APS3 or APS4

8. sulphite reductase (R00859_c), EC 1.8.7.1
   Sulfite + 3 Reduced ferredoxin => Hydrogen sulfide_c + 3 Oxidized ferredoxin + 3 H2O_c  (cytosol)
   Genes: SIR

Genes: SAL1, APK4, APS3, APS4, SERAT2;1, SERAT1;1, SIR